Caption: Cofactor F420biosynthetic pathway. 6P-glucone, 6-phosphogluconolactone; Glu-6-P, glucose 6-phosphate; FO, 7,8-didemethyl-8-hydroxy-5-deazariboflavin (a 5-deazaflavin biosynthetic intermediate of F420); F420-0, FO with side chain phospholactyl; F420, F420-0 with n glutamate moieties (n = 5 or 6); F420-H2, reduced coenzyme F420; P-lactate, 2-phospho-l-lactate; MQ, menaquinone; MQ-H2, menaquinol (reduced menaquinone).
Paper: Mutations in Genes for the F420 Biosynthetic Pathway and a Nitroreductase Enzyme Are the Primary Resistance Determinants in Spontaneous In Vitro-Selected PA-824-Resistant Mutants of Mycobacterium tuberculosis. Hana L. Haver, et al. Antimicrob Agents Chemother. 2015 Sep;59(9):5316-5323. PMC4538556, F1
Pathway figure: Cofactor F420biosynthetic pathway
